Type: complex
Organism: Homo sapiens

Curated causal relations that act on it:
1. GMPPA (Mannose-1-phosphate guanylyltransferase regulatory subunit alpha) is a component of [this complex].
  Evidence (PMID 33986552; Homo sapiens): Here, we report the cryo-EM structures of human GMPPA-GMPPB complex, the protein machinery responsible for GDP-Man synthesis, in complex with GDP-Man or GTP. Unexpectedly, we find that the catalytically inactive subunit GMPPA displays a much higher affinity to GDP-Man than the active subunit GMPPB and, subsequently, inhibits the catalytic activity of GMPPB through a unique C-terminal loop of GMPPA.
2. GMPPB (Mannose-1-phosphate guanylyltransferase catalytic subunit beta) is a component of [this complex].
  Evidence (PMID 33986552; Homo sapiens): Here, we report the cryo-EM structures of human GMPPA-GMPPB complex, the protein machinery responsible for GDP-Man synthesis, in complex with GDP-Man or GTP. Unexpectedly, we find that the catalytically inactive subunit GMPPA displays a much higher affinity to GDP-Man than the active subunit GMPPB and, subsequently, inhibits the catalytic activity of GMPPB through a unique C-terminal loop of GMPPA.

Regulated entity: Mannose-1-phosphate guanyltransferase complex
Identifier: SIGNOR-C716
Members: GMPPB, GMPPA